Typical and atypical conduction routes within the Notch Signaling Pathway
The Notch signaling pathway in regulating bone and cartilage homeostasis: novel insights into the pathogenesis and therapeutics of osteoarthritis. Haixia Wang, et al. Cell Commun Signal. 2026;24(NA). PMC12822221, F2

Typical and atypical conduction routes within the Notch Signaling Pathway. Activation of the canonical Notch pathway begins with ligand binding, followed by sequential proteolysis by ADAM10/17 and γ-secretase. This cleavage releases the NECD for endocytosis and the NICD, which enters the nucleus to form transcriptional activation complexes with CSL. Alternatively, the non-canonical (CSL-independent) pathway can regulate Wnt/β-catenin, JAK/STAT, PI3K/AKT, and NF-κB pathways to exert its non-canonical biological functions. (Created in https://BioRender.com)
